Reaction: 5'-deoxyadenosine (MNXM1103313) + NH4(+) (MNXM729302) + 7-carboxy-7-carbaguanine (MNXM737298) + L-methionine (MNXM738804) = S-adenosyl-L-methionine (MNXM1363767) + 6-carboxy-5,6,7,8-tetrahydropterin (MNXM3194)
Not balanced or not checked.
Compounds:
- 5'-deoxyadenosine (MNXM1103313; chebi:17319), C10H13N5O3, charge 0, SMILES C[C@H]1O[C@@H](N2C=NC3=C2N=CN=C3N)[C@H](O)[C@@H]1O
- NH4(+) (MNXM729302; chebi:28938), H4N, charge 1, SMILES [H][N+]([H])([H])[H]
- 7-carboxy-7-carbaguanine (MNXM737298; chebi:61036), C7H5N4O3, charge -1, SMILES NC1=NC2=C(C(=O)N1)C(C(=O)[O-])=CN2
- L-methionine (MNXM738804; chebi:57844), C5H11NO2S, charge 0, SMILES CSCC[C@H]([NH3+])C(=O)[O-]
- S-adenosyl-L-methionine (MNXM1363767; chebi:59789), C15H23N6O5S, charge 1, SMILES C[S+](CC[C@H]([NH3+])C(=O)[O-])C[C@H]1O[C@@H](N2C=NC3=C2N=CN=C3N)[C@H](O)[C@@H]1O
- 6-carboxy-5,6,7,8-tetrahydropterin (MNXM3194; chebi:61032), C7H8N5O3, charge -1, SMILES NC1=NC2=C(NC(C(=O)[O-])CN2)C(=O)N1

The same reaction in each source database:
- ModelSEED: S-Adenosyl-L-methionine + 2 H+ + 6-Carboxy-5,6,7,8-tetrahydropterin = NH3 + L-Methionine + 5'-Deoxyadenosine + 7-Carboxy-7-carbaguanine

Names: 7-carboxy-7-deazaguanine synthase; CDG synthase; QueE; RXN0-6575.c
EC numbers: 4.3.99.-
Source identifiers: ModelSEED rxn26438
MetaNetX MNXR177747
